iECP_1309: Tranpsort, Inner Membrane
Organism: Escherichia coli 536
1 reaction and 1 gene.

- L-Galactonate [periplasm] + H+ [periplasm] => L-Galactonate [cytosol] + H+ [cytosol]. L-galactonate transport via proton symport (periplasm), encoded by ECP_4175. Rhea 28823, 28824; MetaNetX MNXR99958.